Organism: Homo sapiens

Subunits:
GTP-binding nuclear protein Ran (RAN, UniProt P62826). Enhances AR-mediated transactivation. Transactivation decreases as the poly-Gln length within AR increases
Snurportin-1 (SNUPN, UniProt O95149). Functions as an U snRNP-specific nuclear import adapter. Involved in the trimethylguanosine (m3G)-cap-dependent nuclear import of U snRNPs. Binds specifically to the terminal m3G-cap U snRNAs.
Exportin-1 (XPO1, UniProt O14980). Mediates the nuclear export of cellular proteins (cargos) bearing a leucine-rich nuclear export signal (NES) and of RNAs. In the nucleus, in association with RANBP3, binds cooperatively to the NES on its target protein and to the GTPase RAN in its active GTP-bound form (Ran-GTP). Docking of this complex to the nuclear pore complex (NPC) is mediated through binding to nucleoporins. Upon transit of an nuclear export complex into the cytoplasm, disassembling of the complex and hydrolysis of Ran-GTP to Ran-GDP (induced by RANBP1 and RANGAP1, respectively) cause release of the cargo from the export receptor. The directionality of nuclear export is thought to be conferred by an asymmetric distribution of the GTP- and GDP-bound forms of Ran between the cytoplasm and nucleus. Involved in U3 snoRNA transport from Cajal bodies to nucleoli. Binds to late precursor U3 snoRNA bearing a TMG cap. Several viruses, among them HIV-1, HTLV-1 and influenza A use it to export their unspliced or incompletely spliced RNAs out of the nucleus. Interacts with, and mediates the nuclear export of HIV-1 Rev and HTLV-1 Rex proteins. Involved in HTLV-1 Rex multimerization

Enzyme or complex: Snurportin-CRM1-RanGTP complex